Organism: Arabidopsis thaliana
Source: PlantGSEA

Genes (13):
AT1G10610, AT1G48960, AT1G78880, AT3G51140, AT3G60320, AT4G14900, AT4G25620, AT5G58490, ckl12, REP, RPS1, SIG2, THY-1

Gene set: BREAKFIELD_ADJUSTED_XXX-MIR156EX1
Predicted and Adjusted targets of ath-miR156e-star according to Breakfield et al., Genome Research 2011.
Collection: other
